MNXR159394: 2-lysophosphatidylethanolamine O-acyl transferase (14:0/20:4(5Z,8Z,11Z,14Z))

Reaction: Phosphatidylethanolamine(14:0/20:4(5Z,8Z,11Z,14Z)) (MNXM1093842) + CoA (MNXM727276) = (5Z,8Z,11Z,14Z)-eicosatetraenoyl-CoA (MNXM1104493) + 1-tetradecanoyl-sn-glycero-3-phosphoethanolamine (MNXM1369092)
Not balanced or not checked.
Compounds:
- Phosphatidylethanolamine(14:0/20:4(5Z,8Z,11Z,14Z)) (MNXM1093842; biggM:pe140204n6)
- CoA (MNXM727276; chebi:57287), C21H32N7O16P3S, charge -4, SMILES CC(C)(COP(=O)([O-])OP(=O)([O-])OC[C@H]1O[C@@H](N2C=NC3=C2N=CN=C3N)[C@H](O)[C@@H]1OP(=O)([O-])[O-])[C@@H](O)C(=O)NCCC(=O)NCCS
- (5Z,8Z,11Z,14Z)-eicosatetraenoyl-CoA (MNXM1104493; chebi:57368), C41H62N7O17P3S, charge -4, SMILES CCCCC/C=C\C/C=C\C/C=C\C/C=C\CCCC(=O)SCCNC(=O)CCNC(=O)[C@H](O)C(C)(C)COP(=O)([O-])OP(=O)([O-])OC[C@H]1O[C@@H](N2C=NC3=C2N=CN=C3N)[C@H](O)[C@@H]1OP(=O)([O-])[O-]
- 1-tetradecanoyl-sn-glycero-3-phosphoethanolamine (MNXM1369092; chebi:84299), C19H40NO7P, charge 0, SMILES CCCCCCCCCCCCCC(=O)OC[C@@H](O)COP(=O)([O-])OCC[NH3+]

The same reaction in each source database:
- BiGG LPEAT_MYRS_ARA_sn2_c (2-lysophosphatidylethanolamine O-acyl transferase (14:0/20:4(5Z,8Z,11Z,14Z))): Coenzyme A + Phosphatidylethanolamine(14:0/20:4(5Z,8Z,11Z,14Z)) = C20:4-CoA + 1-Acyl-sn-glycero-3-phosphoethanolamine (n-C14:0)
